Scott2024 - Genome-scale metabolic model of Clostridium luticellarii (BioModels MODEL2411260001): Glucosinolate biosynthesis
Organism: Clostridium luticellarii
3 reactions and 1 gene.
The model assigns no subsystems; reactions are grouped by the KEGG pathway of their KEGG reaction, so a group may be only a fragment of its pathway.

1. Isoleucine transaminase (ILETA), EC 2.6.1.42
   2-Oxoglutarate + L-Isoleucine <=> (S)-3-Methyl-2-oxopentanoate + L-Glutamate  (cytosol)
   Genes: CLJU_RS04620 [PRR85224.1]

2. Leucine transaminase (LEUTA), EC 2.6.1.42, 2.6.1.6, 2.6.1.67
   2-Oxoglutarate + L-Leucine <=> 4-Methyl-2-oxopentanoate + L-Glutamate  (cytosol)
   Genes: CLJU_RS04620 [PRR85224.1]

3. Valine transaminase (VALTA), EC 2.6.1.42, 2.6.1.6
   2-Oxoglutarate + L-Valine <=> 3-Methyl-2-oxobutanoate + L-Glutamate  (cytosol)
   Genes: CLJU_RS04620 [PRR85224.1]